Relations of Homo sapiens ZNF114-AS1 in Comparative Toxicogenomics Database, through Pathway Commons
Pathway Commons computed the links between genes from records about chemicals. Many just mean that two genes share a chemical or a treatment in the cited papers.

ZNF114-AS1 controls expression of ZNF114 [PMID 33656867].
ZNF114-AS1 is affected by hydroxyl [PMID 33656867]; ozone [PMID 33656867].